Organism: Mus musculus
Source: miRTarBase
Content: experimentally tested microRNA to target interactions; genes are those of the organism named

Weak evidence from HITS-CLIP, PMID 21258322 (2):
Eif5a, Gpr157

Weak evidence from HITS-CLIP, PMID 23142080 (2):
- Fam78b (family with sequence similarity 78, member B)
- St6gal1 (beta galactoside alpha 2,6 sialyltransferase 1)

Weak evidence from HITS-CLIP, PMID 25083871 (3):
- Dcbld2 (discoidin, CUB and LCCL domain containing 2)
- Foxk2 (forkhead box K2)
- Foxl2 (forkhead box L2)

microRNA: mmu-miR-465b-3p
